# LiuR regulon

Organism: Laribacter hongkongensis HLHK9
Source: RegPrecise 3
Regulator type: Transcription factor
Regulation mode: repressor
Size: 17 genes in 4 operons
Method: comparative genomics reconstruction; positions are relative to the first gene's start codon

Regulated operons:
Operon liuR-ivdA
  Sites: ATATACGTTTACGTTAAC at -116 (score 5.6); GTTTACGTTAACGTCAAT at -110 (score 5.7); GTTTCCGTTTACGTAAAA at -33 (score 5.1)
  liuR (LHK_00207): Predicted transcriptional regulator LiuR of leucine degradation pathway, MerR family
  ivdA (LHK_00206): Acetyl-CoA C-acyltransferase (EC 2.3.1.16)
Operon ivdG
  Sites: ATTGACGTTAACGTAAAC at -60 (score 6.6); GTTAACGTAAACGTATAT at -54 (score 4.8)
  ivdG (LHK_00208): 3-hydroxybutyryl-CoA dehydrogenase (EC 1.1.1.157)
Operon lcfA-livG-livH-livM-livK-livF-paaK-ivdB-ivdC-ivdE-ivdD-ivdF
  Site: GTTTACGTTCACGTAAAT at -62 (score 5.4)
  lcfA (LHK_00209): Long-chain-fatty-acid--CoA ligase (EC 6.2.1.3)
  livG (LHK_00210): Branched-chain amino acid ABC transport system, ATP-binding protein LivG
  livH (LHK_00211): Branched-chain amino acid ABC transport system, permease protein LivH
  livM (LHK_00212): Branched-chain amino acid ABC transport system, permease protein LivM
  livK (LHK_00213): Branched-chain amino acid ABC transport system, substrate-binding protein LivK
  livF (LHK_00214): Branched-chain amino acid ABC transport system, ATP-binding protein LivF
  paaK (LHK_00215): Putative phenylacetate-CoA ligase
  ivdB (LHK_00216): Methylmalonate-semialdehyde dehydrogenase (EC 1.2.1.27)
  ivdC (LHK_00217): Branched-chain acyl-CoA dehydrogenase (EC 1.3.99.12)
  ivdE (LHK_00218): Enoyl-CoA hydratase [valine degradation] (EC 4.2.1.17)
  ivdD (LHK_00219): 3-hydroxyisobutyryl-CoA hydrolase (EC 3.1.2.4)
  ivdF (LHK_00220): 3-hydroxyisobutyrate dehydrogenase (EC 1.1.1.31)
Operon liuA-liuB
  Site: GTTGACGTTCACGTAAAC at -80 (score 6.1)
  liuA (LHK_02055): Isovaleryl-CoA dehydrogenase (EC 1.3.99.10)
  liuB (LHK_02056): Methylcrotonyl-CoA carboxylase carboxyl transferase subunit (EC 6.4.1.4)

Biological process: Branched-chain amino acid degradation
Regulator family: MerR
Regulator locus tag: LHK_00207
Regulog: LiuR - Various betaproteobacteria
